SUMOylation in the regulation of mitochondrial
Organelle regulation of SUMOylation: regulatory mechanisms and therapeutic application. Menglin Gao, et al. J Adv Res. 2026 Apr;82(NA). PMC13001066, F2

The role of SUMOylation in the regulation of mitochondrial. SUMOylation maintains mitochondrial mass homeostasis and cellular adaptability via multi-dimensional mechanisms. In the regulation of stress responses, SUMOylation influences the mitochondrial localization and function by modifying proteins such as HK2, MURF1, and SIRT3, thereby affecting mtROS production. Simultaneously, the accumulation of mtROS can feedback-regulate the SUMOylation states of proteins such as P300 and SENP3, establishing a dynamic balance. Additionally, SUMOylation participates in the repair of mtDNA damage by modulating the activities of DNA repair-related proteins, including PSO2, and enzymes involved in the SUMO cascade reaction, such as ULP2 and SIZ1. Concerning mitochondrial dynamics, SUMOylation directly acts on fission proteins (e.g., DRP1 and FIS1), regulating their expression, mitochondrial localization, and protein interactions. It also modulates the SUMOylation status of mitochondrial fusion proteins (e.g., MFN1/2), altering mitochondrial morphology. Furthermore, SUMOylation contributes to PINK1-PARKIN pathway-dependent mitochondrial autophagy by targeting proteins such as NDP52 and MUL1, ensuring selective clearance of damaged mitochondria and maintaining mitochondrial quality control and cellular homeostasis

Automatic matches of the figure's words to Homo sapiens gene names (unchecked): SENP1, HK2, SUMO1, SIRT3, SENP3, MUL1, PINK1, TH, SENP2, FADD, SUMO2, MFN2, MFN1, VDAC1, FIS1
